(S)-methylmalonyl-CoA(5-) (Homo sapiens): relations recorded in HumanCyc
These relations were computed from reaction records, so a cited paper may support only one of the underlying steps.

(S)-methylmalonyl-CoA(5-) is used to produce propionyl-CoA(4-) [PMID 12123667, 12955715].